Organism: Homo sapiens
Source: iPTMnet

Substrates (phosphorylation sites) (4):
- CAMK1 (calcium/calmodulin dependent protein kinase I): T177 (UniProt); PMID 7641687
- CAMK1D (calcium/calmodulin dependent protein kinase ID): T180 (UniProt); PMID 12935886
- CAMK4 (calcium/calmodulin dependent protein kinase IV): T200 (UniProt); PMID 15143065
- PRKAA2 (protein kinase AMP-activated catalytic subunit alpha 2): T172 (UniProt); PMID 15980064

Enzyme: CaMKK2 (calcium/calmodulin dependent protein kinase kinase 2)
